Candidate Homo sapiens genes, from OCR of the figure and alias matching: ACE, ACD, MAL, CIT

Caption: Each bar represents the mean amounts of the metabolites (pmol/OD600⋅mL) in each sampling stage (G1, G2, M1, M2, M3, M4, X1, and X2). These eight sampling points during the fermentation experiments are shown in . Error bars represents the standard deviations from three independent experiments. The arrowheads in the figure represent the direction of enzymatic reactions. Abbreviations: GLC, glucose; XYL, xylose; XYLI, xylitol; XYLU, xylulose; X5P, xylulose 5-phosphate; G6P, glucose 6-phosphate; F6P, fructose 6-phosphate; FBP, fructose 1,6−bisphosphate; GA3P, glyceraldehyde 3-phosphate; DHAP, dihydroxyacetone phosphate; G3P, glycerol 3-phosphate; GLY, glycerol; 6PG, 6-phosphogluconate; RL5P, ribulose 5-phosphate; R5P, ribose 5-phosphate; S7P, sedoheptulose 7- phosphate; E4P, erythrose 4-phosphate; 3-PGA, 3- phosphoglycerate; 2-PGA, 2- phosphoglycerate; PEP, phosphoenolpyruvate; PYR, pyruvate; LAC, lactate; ACD, acetaldehyde; ACE, acetate; ETOH, ethanol; Ac-CoA, acetyl coenzyme A; CoASH, coenzyme A; CIT, citrate; ACO, aconitate; ICT, isocitrate; 2-OG, 2-oxoglutarate; Suc-CoA, succinyl coenzyme A; SUC, succinate; FUM, fumarate; MAL, malate; OAA, oxaloacetate.
Paper: Fermentation of Xylose Causes Inefficient Metabolic State Due to Carbon/Energy Starvation and Reduced Glycolytic Flux in Recombinant Industrial Saccharomyces cerevisiae . Akinori Matsushika, et al. PLoS One. 2013;8(7):e69005. PMC3706439, F2
Pathway figure: Fermentation of Xylose Causes Inefficient Metabolic State Due to Carbon/Energy Starvation and Reduced Glycolytic Flux in Recombinant Industrial Saccharomyces cerevisiae
